α-diketone-induced bronchiolitis obliterans
Adverse outcome pathway 280, AOP-Wiki

Abstract:
Bronchiolitis obliterans (BO) is a severe respiratory illness due to the obstruction of the smallest airways of the lungs, the bronchioles. Inhalation of the -diketone diacetyl has been associated with the development of this disease in employees of the microwave popcorn production industry. Exposure of laboratory animals to diacetyl as well as other α-diketones results in airway epithelial injury, ultimately resulting in BO-like lesions. The electrophilic α-diketones interact with arginine residues causing altered structure and functioning of proteins. However, the critical proteins causing the observed toxicity have not yet been identified. Upon severe or repeated exposure to α-diketones the epithelium of the airways becomes severely damaged or the airways become completely denuded. In these injured regions of the airways the intrinsic regenerative capacity of the epithelium, via proliferation of basal cells and subsequent differentiation, is lost. This leads to compensatory proliferation in the adjacent mesenchyme in which fibroblast to myofibroblast transition may take place under the influence of inflammatory signals. Another possible cause of fibrogenesis is through the occurrence of epithelial-mesenchymal transition (EMT) within the injured airway epithelium. Excessive proliferation of fibrotic cells leads to the occlusion of the bronchioles resulting in dry cough, wheezing, shortness of breath and a strongly reduced lung function, the symptoms of BO.
This AOP is linked to EU-ToxRisk case study “ RDT: Popcorn Lung – read-across on diketones” in which the effects of α-diketone exposures are investigated using ex-vivo human precision cut lung slices and primary human bronchial epithelial cells cultured at the air-liquid interface.

Events in order:
1. Molecular initiating event: Interaction of α-diketones with arginine residues [molecular level]
2. Key event: Proteasomal dysfunction [molecular level]
3. Key event: Airway epithelial injury [cellular level]
4. Key event: Increase, Inflammation [cellular level]
5. Key event: Epithelial Mesenchymal Transition [cellular level]
6. Key event: Fibroproliferative airway lesions [tissue level]
7. Adverse outcome: Bronchiolitis obliterans [individual level]

Causal links:
- Interaction of α-diketones with arginine residues leads to Proteasomal dysfunction (adjacent)
- Proteasomal dysfunction leads to Airway epithelial injury (adjacent)
- Airway epithelial injury leads to Increase, Inflammation (adjacent)
- Increase, Inflammation leads to Epithelial Mesenchymal Transition (adjacent)
- Increase, Inflammation leads to Fibroproliferative airway lesions (adjacent)
- Epithelial Mesenchymal Transition leads to Fibroproliferative airway lesions (adjacent)
- Fibroproliferative airway lesions leads to Bronchiolitis obliterans (adjacent)